Automatic matches of the figure's words to Homo sapiens gene names (unchecked): NQO1, POR, PHIP, IDE
Automatic matches of the figure's words to Mus musculus gene names (unchecked): Nqo1, Por, Phip, oh, Ide, Hc, Och

Caption: The metabolic activation of aristolochic acid I (AA-I), 2-amino-1-methyl-6-phenylimidazo[4,5-b]pyridine (PhIP), 5-methylchrysene, and tamoxifen are shown as prototypes of procarcinogens. Bioactivation is carried out with phase I and/or phase II enzymes, which lead to the formation of DNA adducts. AA-I undergoes nitro-reduction through NAD(P)H:quinone oxidoreductase (NQO1), cytochrome P450s 1A1 and 1A2, NADPH:P450 reductase (POR) or prostaglandin H synthase (COX). The resulting N-hydroxyaristolactam-I is bioactivated by SULTs to form an unstable N-sulfoxy ester, which quickly undergoes heterolytic cleavage to produce the reactive nitrenium/carbenium intermediate that forms dA-AL-I and other DNA adducts. PhIP undergoes N-hydroxylation by P450s, then it is further bioactivated by NATs or SULTs to form N-acetoxy or N-sulfoxy esters, which lead to the formation of dG-C8-PhIP through the nitrenium intermediate. 5-Methylchrysene undergoes epoxidation (P450s 1A1 and 1B1) followed by epoxide hydroxylation (epoxide hydrolase) on the bay-region phenyl ring, to form the corresponding trans-1,2-dihydrodiol-5-methylchrysene. A subsequent round of monooxygenation leads to the formation of anti-1,2-dihydrodiol-3,4-epoxide-5-methylchrysene, which can form a DNA adduct at the N2-atom of dG (dG-N2-5-methylchrysene-diolepoxide). Two pathways are involved in the DNA adduct formation of the bioactivated tamoxifen. In the first pathway, oxidation of the allylic ethyl side chain results in the formation of α-hydroxytamoxifen. The subsequent esterification catalyzed by SULTs leads to the reactive carbenium intermediate and the dG-N2-α-hydroxytamoxifen adduct. The second pathway involves aryl-oxidation of one of the phenyl rings to yield 4-hydroxytamoxifen quinone methide, a reactive electrophile that can form the DNA adducts. Both pathways lead to (Z)- or (E)-dG-N2-4-hydroxytamoxifen.
Paper: Formalin-Fixed Paraffin-Embedded Tissues—An Untapped Biospecimen for Biomonitoring DNA Adducts by Mass Spectrometry. Byeong Hwa Yun, et al. Toxics. 2018 Jun;6(2):30. PMC6027047, F1
Pathway figure: Metabolic activation of aristolochic acid I (AA-I), 2-amino-1-methyl-6-phenylimidazo[4,5-b]pyridine (PhIP), 5-methylchrysene, and tamoxifen are shown as prototypes of procarcinogens
